MNXR104885: Thymidine kinase (ATP:thymidine)

Reaction: H(+) + dTMP + ADP = ATP + thymidine
Mass and charge balanced.
Compounds:
- H(+) (MNXM1; mnx:PROTON), H, charge 1, SMILES [H+]
- dTMP (MNXM257; chebi:63528), C10H13N2O8P, charge -2, SMILES CC1=CN([C@H]2C[C@H](O)[C@@H](COP(=O)([O-])[O-])O2)C(=O)NC1=O
- ADP (MNXM40333; chebi:456216), C10H12N5O10P2, charge -3, SMILES NC1=NC=NC2=C1N=CN2[C@@H]1O[C@H](COP(=O)([O-])OP(=O)([O-])[O-])[C@@H](O)[C@H]1O
- ATP (MNXM3; chebi:30616), C10H12N5O13P3, charge -4, SMILES NC1=NC=NC2=C1N=CN2[C@@H]1O[C@H](COP(=O)([O-])OP(=O)([O-])OP(=O)([O-])[O-])[C@@H](O)[C@H]1O
- thymidine (MNXM420; chebi:17748), C10H14N2O5, charge 0, SMILES CC1=CN([C@H]2C[C@H](O)[C@@H](CO)O2)C(=O)NC1=O
EC numbers: 2.7.1.145 (deoxynucleoside kinase); 2.7.1.21 (thymidine kinase); 2.7.1.76 (deoxyadenosine kinase)

The same reaction in each source database:
- BiGG TMDK1 (Thymidine kinase (ATP:thymidine)): ADP C10H12N5O10P2 + DTMP C10H13N2O8P + H+ = ATP C10H12N5O13P3 + Thymidine C10H14N2O5
- BiGG TMDK1_1 (Thymidine kinase (ATP:thymidine)): ADP C10H12N5O10P2 + DTMP C10H13N2O8P = ATP C10H12N5O13P3 + Thymidine C10H14N2O5
- BiGG TMDK1m (Thymidine kinase (ATP:thymidine)): ADP C10H12N5O10P2 + H+ + DTMP C10H13N2O8P = ATP C10H12N5O13P3 + Thymidine C10H14N2O5
- KEGG R01567 (ATP:thymidine 5'-phosphotransferase): ATP + Thymidine <=> ADP + dTMP
- MetaCyc THYKI-RXN: thymidine + ATP => H+ + dTMP + ADP
- Rhea 19129: thymidine + ATP = dTMP + ADP + H(+)
- SABIO-RK 90: ATP + Thymidine = ADP + dTMP
- ModelSEED rxn01143 (ATP:thymidine 5'-phosphotransferase; 2'-deoxythymidine kinase; R01567; deoxythymidine kinase (phosphorylating); thymidine kinase; thymidine kinase (ATP:thymidine); thymidine kinase (phosphorylating); thymidinekinase-ATP-thymidine): ATP + Thymidine = ADP + H+ + dTMP
- VMH TMDK1: ATP + Thymidine => h + ADP + dTMP
- VMH TMDK1m: ATP + Thymidine => h + ADP + dTMP
